Automatic matches of the figure's words to Homo sapiens gene names (unchecked): CXCL2, CXCL1, NLRP3, MPO

Caption: A schematic diagram of the mechanisms for inflammasome activation in bronchiectasis. Stimulation of airway epithelial cells in patients with bronchiectasis with Pseudomonas aeruginosa LPS initiates the activation of the NF-κB signaling pathway, resulting in elevated levels of NLRP3 and pro-IL-1β expression. This cascade of events leads to excessive chemokine release and neutrophil infiltration. Patients with bronchiectasis demonstrate prominent activation of neutrophil inflammasomes, resulting in massive NET formation following neutrophil activation. Furthermore, NETs could disrupt airway epithelial cell cilia and tight junctions, increase mucin MUC5AC levels, and provide a secondary signal for triggering inflammasome activation. In conjunction with LPS, this dual activation fully triggers the inflammasome in airway epithelial cells, exacerbating the inflammation and damage and chemokine release, thereby eliciting a “vicious cycle” in patients with bronchiectasis. NETs, neutrophil extracellular traps; LPS, lipopolysaccharide; CitH3, citrullinated histone H3; NE, neutrophil elastase; MPO, myeloperoxidase; PAD4, peptidylarginine deiminase type-4; GSDMD, gasdermin D; NLRP3, nucleotide-binding oligomerization domain-like receptor protein 3; MUC5AC, mucin 5AC
Paper: NLRP3 Inflammasome Activation Modulates Neutrophil Extracellular Trap Formation and Aggravates Airway Inflammation in Bronchiectasis. Zhao-ming Chen, et al. Research (Wash D C). 2025 Oct 17;8(NA). PMC12696696, F10
Pathway figure: Schematic diagram of the mechanisms for inflammasome activation in bronchiectasis
